Possible Homo sapiens genes, matched automatically to the figure's text: FAS, NRAS, RAF1, LATS1

Caption: RAF1 negatively regulates the proapoptotic Hippo pathway by binding to MST2 upon growth factor stimulation. RASSF1A rescues MST2 from the inhibitory binding of RAF1 and regulates the activation of the core proteins of the Hippo pathway upon death receptor activation. Oncogenic KRAS also promotes the activation of the proapoptotic Hippo pathway while wildtype RAS isoforms promote RAF1–MST2 interaction.
Paper: Hidden Targets in RAF Signalling Pathways to Block Oncogenic RAS Signalling. Aoife A. Nolan, et al. Genes (Basel). 2021 Apr;12(4):553. PMC8070103, F4
Pathway figure: RAF1 negatively regulates the proapoptotic Hippo pathway by binding to MST2 upon growth factor stimulation
